An enzyme

Reaction
Degradation of insulin, glucagon and other polypeptides. No action on proteins

This enzyme is insulysin.
EC 3.4.24.56
Class: Hydrolases > Acting on peptide bonds (peptidases) > Metalloendopeptidases
Also called: insulinase; insulin-degrading enzyme; insulin protease; insulin proteinase; insulin-degrading neutral proteinase; insulin-specific protease; insulin-glucagon protease; metalloinsulinase; IDE

Comment
A 110 kDa cytosolic enzyme, known from mammals and the fruit fly, Drosophila melanogaster. Inhibited by bacitracin, chelating agents EDTA and 1,10-phenanthroline, and by thiol-blocking reagents such as N-ethylmaleimide, but not by phosphoramidon. In peptidase family M16 (pitrilysin family).

Orthologs
insulysin (IDE, ide, K01408): human IDE; budding yeast STE23; Arabidopsis AT2G41790, AT3G57470

History
EC 3.4.24.56 created 1972 as EC 3.4.99.10, transferred 1976 EC 3.4.22.11, transferred 1978 to EC 3.4.99.45, transferred 1993 to to EC 3.4.24.56 (EC 3.4.99.46 created 1992, incorporated 2000)

References
Duckworth WC. Insulin degradation: mechanisms, products, and significance. Endocr Rev 9:319-45 (1988) PMID:3061785
Affholter JA et al. Insulin-degrading enzyme: stable expression of the human complementary DNA, characterization of its protein product, and chromosomal mapping of the human and mouse genes. Mol Endocrinol 4:1125-35 (1990) PMID:2293021
Duckworth WC et al. Human red blood cell insulin-degrading enzyme and rat skeletal muscle insulin protease share antigenic sites and generate identical products from insulin. J Biol Chem 265:2984-7 (1990) PMID:1689296
Kuo WL et al. Cloning and expression of the cDNA for a Drosophila insulin-degrading enzyme. Mol Endocrinol 4:1580-91 (1990) PMID:2126597
Ding L et al. Comparison of the enzymatic and biochemical properties of human insulin-degrading enzyme and Escherichia coli protease III. J Biol Chem 267:2414-20 (1992) PMID:1733942
